CCL4L2 (Homo sapiens): relations recorded in Comparative Toxicogenomics Database
This database curates links between chemicals and genes. Its gene-to-gene pairs are inferred by rule, often only because both genes are linked to the same chemical, so the cited papers may not show a direct effect.

CCL4L2 is affected by CGP 52608 [PMID 28238834]; S-(1,2-dichlorovinyl)-L-cysteine [PMID 35811015]; benzo[a]pyrene [PMID 30453624]; doxorubicin [PMID 29803840]; lipopolysaccharide [PMID 35811015]; malathion [PMID 37047231]; tebuconazole [PMID 30458266].
CCL4L2 is in a complex with RORA.